SLC66A1 (Homo sapiens): relations recorded in Comparative Toxicogenomics Database
Gene-to-gene relations here were derived automatically, often by joining two papers through a shared chemical. They need not mean that one gene acts on the other.

SLC66A1 is affected by 17beta-hydroxy-5alpha-androstan-3-one [PMID 29581250]; Arsenic [PMID 25304211]; CGP 52608 [PMID 28238834]; N(alpha)-methyl-L-tryptophan [PMID 31054353]; aristolochic acid A [PMID 33212167]; azathioprine [PMID 22623647]; bisphenol A [PMID 30903817, 36232920]; cadmium atom [PMID 24376830]; calcitriol [PMID 21592394]; cisplatin [PMID 27594783]; copper(II) sulfate [PMID 18579281, 19549813]; cyclosporin A [PMID 20106945, 25562108, 27989131]; doxorubicin [PMID 29803840]; methyl methanesulfonate [PMID 23649840]; paracetamol [PMID 21420995, 22230336, 29067470]; testosterone [PMID 21592394]; valproic acid [PMID 17963808, 25979313, 29154799].
SLC66A1 is in a complex with RORA.